aminoflavone
Rattus norvegicus, Comparative Toxicogenomics Database, MeSH C413760

Interactions in context:
- aminoflavone binds to and results in increased activity of AHR protein (PMID 8866830)
- aminoflavone inhibits the reaction [Tetrachlorodibenzodioxin binds to AHR protein] (PMID 8866830)
